Target: SLC19A2
Organism: Homo sapiens
Identifier: O60779
Protein name: Thiamine transporter 1

Regulation collected from pathway and interaction resources:
SP1 (Transcription factor Sp1) induces transcription of SLC19A2 [ExTRI, NTNU.Curated, TRRUST, DoRothEA confidence D; PMID 12900388, 24525018]
AR (Androgen receptor) regulates transcription of SLC19A2 [HTRIdb; PMID 20610535]
KLF4 (Krueppel-like factor 4) induces transcription of SLC19A2 [ExTRI, NTNU.Curated; PMID 12900388]
NR3C1 (Glucocorticoid receptor) induces transcription of SLC19A2 [ENCODE-proximal, GOA; PMID 17081986]
TP53 (Cellular tumor antigen p53) induces transcription of SLC19A2 [ExTRI, GEREDB, NTNU.Curated; PMID 11481326]

Intercellular roles and location: cell surface, intracellular, plasma membrane, receptor, transmembrane, transporter